MNXR116420: reaction in the MetaNetX namespace

Reaction: 16-hydroxyhexadecanoyl-CoA (MNXM145650) + H(+) (MNXM1) + O2 (MNXM735438) + NADPH (MNXM738702) = 10,16-dihydroxypalmitoyl-CoA (MNXM148598) + NADP(+) (MNXM5) + H2O (WATER)
Mass and charge balanced.
Compounds:
- 16-hydroxyhexadecanoyl-CoA (MNXM145650; chebi:84207), C37H62N7O18P3S, charge -4, SMILES CC(C)(COP(=O)([O-])OP(=O)([O-])OC[C@H]1O[C@@H](N2C=NC3=C2N=CN=C3N)[C@H](O)[C@@H]1OP(=O)([O-])[O-])[C@@H](O)C(=O)NCCC(=O)NCCSC(=O)CCCCCCCCCCCCCCCO
- H(+) (MNXM1; mnx:PROTON), H, charge 1, SMILES [H+]
- O2 (MNXM735438; chebi:15379), O2, charge 0, SMILES O=O
- NADPH (MNXM738702; chebi:57783), C21H26N7O17P3, charge -4, SMILES NC(=O)C1=CN([C@@H]2O[C@H](COP(=O)([O-])OP(=O)([O-])OC[C@H]3O[C@@H](N4C=NC5=C4N=CN=C5N)[C@H](OP(=O)([O-])[O-])[C@@H]3O)[C@@H](O)[C@H]2O)C=CC1
- 10,16-dihydroxypalmitoyl-CoA (MNXM148598; metacycM:CPD-17627), C37H62N7O19P3S, charge -4, SMILES CC(C)(COP(=O)([O-])OP(=O)([O-])OC[C@H]1O[C@@H](N2C=NC3=C2N=CN=C3N)[C@H](O)[C@@H]1OP(=O)([O-])[O-])[C@@H](O)C(=O)NCCC(=O)NCCSC(=O)CCCCCCCCC(O)CCCCCCO
- NADP(+) (MNXM5; chebi:58349), C21H25N7O17P3, charge -3, SMILES NC(=O)C1=CC=C[N+]([C@@H]2O[C@H](COP(=O)([O-])OP(=O)([O-])OC[C@H]3O[C@@H](N4C=NC5=C4N=CN=C5N)[C@H](OP(=O)([O-])[O-])[C@@H]3O)[C@@H](O)[C@H]2O)=C1
- H2O (WATER; mnx:WATER), H2O, charge 0, SMILES [H]O[H]
EC numbers: 1.14.13

The same reaction in each source database:
- MetaCyc RXN-1062: 16-hydroxypalmitoyl-CoA + NADPH + dioxygen + H+ => 10,16-dihydroxypalmitoyl-CoA + NADP+ + H2O
- ModelSEED rxn43087: NADPH + O2 + H+ + 16-hydroxy-hexadecanoyl-CoA = H2O + NADP + 10,16-dihydroxypalmitoyl-CoA
